undecaprenyl phosphate-L-Ara4FN transferase (Dolichol-phosphate mannosyltransferase subunit 1, DPM1, UniProt O60762)

Organism: Homo sapiens
EC: 2.4.1.83

Reactions catalysed
UDP-4-deoxy-4-formamido-β-L-arabinopyranose + di-trans,octa-cis-undecaprenyl phosphate => UDP + 4-deoxy-4-formamido-α-L-arabinopyranosyl ditrans,octacis-undecaprenyl phosphate

Function
Transfers mannose from GDP-mannose to dolichol monophosphate to form dolichol phosphate mannose (Dol-P-Man) which is the mannosyl donor in pathways leading to N-glycosylation, glycosyl phosphatidylinositol membrane anchoring, and O-mannosylation of proteins; catalytic subunit of the dolichol-phosphate mannose (DPM) synthase complex.